Target: nicotinic acetylcholine receptor α2 subunit
Class: ligand-gated ion channel
Family: Nicotinic acetylcholine receptors  (nACh)
Genes: human CHRNA2; mouse Chrna2; rat Chrna2

Ligands:
- Approved drug: mecamylamine (channel blocker, non-selective; human)
- CP-601927 (agonist, partial agonist, selective; pKi 8.9; human; PMID 21566524)
- [125I]epibatidine (agonist, full agonist; pKd 10.1-10.1; rat; α2β4)
- [125I]epibatidine (agonist, full agonist; pKd 10.4; human; α2β4)
- [125I]epibatidine (agonist, full agonist; pKd 10.7-11.0; rat; α2β2)
- [3H]cytisine (agonist, full agonist; human)
- [3H]epibatidine (agonist, full agonist; pKd 10.7-11.0; rat; α2β2)
- [3H]epibatidine (agonist, full agonist; pKd 10.4; human; α2β4)
- [3H]epibatidine (agonist, full agonist; pKd 10.1-10.1; rat; α2β4)
- LY2087101 (allosteric modulator, positive, non-selective; human; PMID 16738207)
- hexamethonium (channel blocker, non-selective; human)

Rank order of potency: α2β2: DHβE (KB = 0.9 μM), tubocurarine (KB = 1.4 μM); α2β4: DHβE (KB = 3.6 μM), tubocurarine (KB = 4.2 μM) (None)